probable thiol:disulfide interchange protein (PA2477)

Organism: Pseudomonas aeruginosa PAO1
Location: Cytoplasmic Membrane
General function: protein lipoylation, lipoprotein biosynthetic process, cell redox homeostasis
Specific function: transferase activity, transferring glycosyl groups, oxidoreductase activity

Gene Ontology:
Component: membrane
Function: transferase activity, transferring glycosyl groups; oxidoreductase activity
Process: protein lipoylation; lipoprotein biosynthetic process; cell redox homeostasis